Kinetic measurements of one enzymatic reaction
Rattus norvegicus: proton-translocating NAD(P)+ transhydrogenase (EC 7.1.1.1), Nnt (Q5BJZ3). Source: Control of the NADPH supply and GSH recycling for oxidative stress management in hepatoma and liver mitochondria (PMID 30053395).
  reverse direction; tissue AS-30D
  reverse direction; tissue liver
  reverse direction; tissue heart

Reaction: NAD+ + NADPH <-> NADH + NADP+ (SABIO-RK)